RHEA:26482: tRNA dimethylallyltransferase (part 2 of 3)

Enzyme classification: EC 2.5.1.75, tRNA dimethylallyltransferase
Equation: adenosine(37) in tRNA + dimethylallyl diphosphate = N(6)-dimethylallyladenosine(37) in tRNA + diphosphate
Left side:
- adenosine(37) in tRNA: GENERIC:10162; reactive part AMP residue (CHEBI:74411, position 37)
- dimethylallyl diphosphate [prenyl diphosphate(3−)]: CHEBI:57623; formula C5H9O7P2, charge -3; SMILES CC(C)=CCOP(=O)([O-])OP(=O)([O-])[O-]
Right side:
- N(6)-dimethylallyladenosine(37) in tRNA: GENERIC:10375; reactive part N(6)-(3-methylbut-2-en-1-yl)-adenosine 5'-phosphate residue (CHEBI:74415, position 37)
- diphosphate [diphosphate(3−)]: CHEBI:33019; formula HO7P2, charge -3; SMILES O=P([O-])([O-])OP(=O)([O-])O
Reaction SMILES (left to right): *O[C@H]1[C@@H](O)[C@H](N2C=NC3=C2N=CN=C3N)O[C@@H]1COP(*)(=O)[O-].CC(C)=CCOP(=O)([O-])OP(=O)([O-])[O-]>>*O[C@H]1[C@@H](O)[C@H](N2C=NC3=C2N=CN=C3NCC=C(C)C)O[C@@H]1COP(*)(=O)[O-].O=P([O-])([O-])OP(=O)([O-])O
Status: approved, chemically balanced.
Gene Ontology function: GO:0052381 tRNA dimethylallyltransferase activity
Cross-references: EcoCyc RXN0-6274; MetaCyc RXN0-6274; KEGG R01122

- Dictyoglomus thermophilum (strain ATCC 35947 / DSM 3960 / H-6-12): miaA, tRNA dimethylallyltransferase (B5YE43; by sequence model)
- Dictyoglomus turgidum (strain DSM 6724 / Z-1310): miaA, tRNA dimethylallyltransferase (B8E281; by sequence model)
- Dinoroseobacter shibae (strain DSM 16493 / NCIMB 14021 / DFL 12): miaA, tRNA dimethylallyltransferase (A8LK35; by sequence model)
- Ectopseudomonas mendocina (strain ymp) (Pseudomonas mendocina): miaA, tRNA dimethylallyltransferase (A4XPY6; by sequence model)
- Ehrlichia canis (strain Jake): miaA, tRNA dimethylallyltransferase (Q3YS11; by sequence model)
- Ehrlichia chaffeensis (strain ATCC CRL-10679 / Arkansas): miaA, tRNA dimethylallyltransferase (Q2GGN4; by sequence model)
- Ehrlichia ruminantium (strain Gardel): miaA, tRNA dimethylallyltransferase (Q5FGV7; by sequence model)
- Ehrlichia ruminantium (strain Welgevonden): miaA, tRNA dimethylallyltransferase (Q5HB92; by sequence model)
- Ehrlichia sennetsu (strain ATCC VR-367 / Miyayama) (Neorickettsia sennetsu): miaA, tRNA dimethylallyltransferase (Q2GDJ5; by sequence model)
- Elusimicrobium minutum (strain Pei191): miaA, tRNA dimethylallyltransferase (B2KDR9; by sequence model)
- Endomicrobium trichonymphae: miaA, tRNA dimethylallyltransferase (B1H0C6; by sequence model)
- Enterobacter sp. (strain 638): miaA, tRNA dimethylallyltransferase (A4W5R2; by sequence model)
- Enterococcus faecalis (strain ATCC 700802 / V583): miaA, tRNA dimethylallyltransferase (Q820U0; by sequence model)
- Erwinia tasmaniensis (strain DSM 17950 / CFBP 7177 / CIP 109463 / NCPPB 4357 / Et1/99): miaA, tRNA dimethylallyltransferase (B2VCX4; by sequence model)
- Erythrobacter litoralis (strain HTCC2594): miaA, tRNA dimethylallyltransferase (Q2NAU5; by sequence model)
- Escherichia coli (strain 55989 / EAEC): miaA, tRNA dimethylallyltransferase (B7LC30; by sequence model)
- Escherichia coli (strain ATCC 8739 / DSM 1576 / NBRC 3972 / NCIMB 8545 / WDCM 00012 / Crooks): miaA, tRNA dimethylallyltransferase (B1IT35; by sequence model)
- Escherichia coli (strain K12 / DH10B): miaA, tRNA dimethylallyltransferase (B1XDS2; by sequence model)
- Escherichia coli (strain K12 / MC4100 / BW2952): miaA, tRNA dimethylallyltransferase (C4ZR48; by sequence model)
- Escherichia coli (strain K12): miaA, tRNA dimethylallyltransferase (P16384)
- Escherichia coli (strain SE11): miaA, tRNA dimethylallyltransferase (B6I275; by sequence model)
- Escherichia coli (strain SMS-3-5 / SECEC): miaA, tRNA dimethylallyltransferase (B1LQJ1; by sequence model)
- Escherichia coli (strain UTI89 / UPEC): miaA, tRNA dimethylallyltransferase (Q1R389; by sequence model)
- Escherichia coli O127:H6 (strain E2348/69 / EPEC): miaA, tRNA dimethylallyltransferase (B7UQI0; by sequence model)
- Escherichia coli O139:H28 (strain E24377A / ETEC): miaA, tRNA dimethylallyltransferase (A7ZV40; by sequence model)
- Escherichia coli O157:H7: miaA, tRNA dimethylallyltransferase (Q8XDN3; by sequence model)
- Escherichia coli O157:H7 (strain EC4115 / EHEC): miaA, tRNA dimethylallyltransferase (B5Z2H7; by sequence model)
- Escherichia coli O17:K52:H18 (strain UMN026 / ExPEC): miaA, tRNA dimethylallyltransferase (B7NGA5; by sequence model)
- Escherichia coli O1:K1 / APEC: miaA, tRNA dimethylallyltransferase (A1AJ77; by sequence model)
- Escherichia coli O45:K1 (strain S88 / ExPEC): miaA, tRNA dimethylallyltransferase (B7MKX5; by sequence model)
- Escherichia coli O6:H1 (strain CFT073 / ATCC 700928 / UPEC): miaA, tRNA dimethylallyltransferase (Q8CXV3; by sequence model)
- Escherichia coli O6:K15:H31 (strain 536 / UPEC): miaA, tRNA dimethylallyltransferase (Q0T9M2; by sequence model)
- Escherichia coli O7:K1 (strain IAI39 / ExPEC): miaA, tRNA dimethylallyltransferase (B7NTM7; by sequence model)
- Escherichia coli O8 (strain IAI1): miaA, tRNA dimethylallyltransferase (B7M8T1; by sequence model)
- Escherichia coli O81 (strain ED1a): miaA, tRNA dimethylallyltransferase (B7MSY4; by sequence model)
- Escherichia coli O9:H4 (strain HS): miaA, tRNA dimethylallyltransferase (A8A7R5; by sequence model)
- Escherichia fergusonii (strain ATCC 35469 / DSM 13698 / CCUG 18766 / IAM 14443 / JCM 21226 / LMG 7866 / NBRC 102419 / NCTC 12128 / CDC 0568-73): miaA, tRNA dimethylallyltransferase (B7LLV3; by sequence model)
- Exiguobacterium artemiae (strain DSM 17290 / CCUG 55495 / CIP 109462 / JCM 13490 / 255-15) (Exiguobacterium sibiricum): miaA, tRNA dimethylallyltransferase (B1YMH0; by sequence model)
- Exiguobacterium sp. (strain ATCC BAA-1283 / AT1b): miaA, tRNA dimethylallyltransferase (C4L1B9; by sequence model)
- Fervidobacterium nodosum (strain ATCC 35602 / DSM 5306 / Rt17-B1): miaA, tRNA dimethylallyltransferase (A7HJQ9; by sequence model)
- Finegoldia magna (strain ATCC 29328 / DSM 20472 / WAL 2508) (Peptostreptococcus magnus): miaA, tRNA dimethylallyltransferase (B0S1C3; by sequence model)
- Flavobacterium johnsoniae (strain ATCC 17061 / DSM 2064 / JCM 8514 / BCRC 14874 / CCUG 350202 / NBRC 14942 / NCIMB 11054 / UW101) (Cytophaga johnsonae): miaA, tRNA dimethylallyltransferase (A5FE96; by sequence model)
- Flavobacterium psychrophilum (strain ATCC 49511 / DSM 21280 / CIP 103535 / JIP02/86): miaA, tRNA dimethylallyltransferase (A6H0V8; by sequence model)
- Francisella philomiragia subsp. philomiragia (strain ATCC 25017 / CCUG 19701 / FSC 153 / O#319-036): miaA, tRNA dimethylallyltransferase (B0TZB0; by sequence model)
- Francisella tularensis subsp. holarctica (strain FTNF002-00 / FTA): miaA, tRNA dimethylallyltransferase (A7NBS1; by sequence model)
- Francisella tularensis subsp. holarctica (strain LVS): miaA, tRNA dimethylallyltransferase (Q2A3T6; by sequence model)
- Francisella tularensis subsp. holarctica (strain OSU18): miaA, tRNA dimethylallyltransferase (Q0BM87; by sequence model)
- Francisella tularensis subsp. mediasiatica (strain FSC147): miaA, tRNA dimethylallyltransferase (B2SG23; by sequence model)
- Francisella tularensis subsp. novicida (strain ATCC 15482 / CCUG 33449 / U112): miaA, tRNA dimethylallyltransferase (A0Q6S4; by sequence model)
- Francisella tularensis subsp. tularensis (strain FSC 198): miaA, tRNA dimethylallyltransferase (Q14IJ4; by sequence model)
- Francisella tularensis subsp. tularensis (strain SCHU S4 / Schu 4): miaA, tRNA dimethylallyltransferase (Q5NH42; by sequence model)
- Francisella tularensis subsp. tularensis (strain WY96-3418): miaA, tRNA dimethylallyltransferase (A4IYB1; by sequence model)
- Frankia alni (strain DSM 45986 / CECT 9034 / ACN14a): miaA, tRNA dimethylallyltransferase (Q0RDX5; by sequence model)
- Frankia casuarinae (strain DSM 45818 / CECT 9043 / HFP020203 / CcI3): miaA, tRNA dimethylallyltransferase (Q2J773; by sequence model)
- Fusobacterium nucleatum subsp. nucleatum (strain ATCC 25586 / DSM 15643 / BCRC 10681 / CIP 101130 / JCM 8532 / KCTC 2640 / LMG 13131 / VPI 4355): miaA, tRNA dimethylallyltransferase (Q8R5Z6; by sequence model)
- Geobacillus kaustophilus (strain HTA426): miaA, tRNA dimethylallyltransferase (Q5L0D9; by sequence model)
- Geobacillus thermodenitrificans (strain NG80-2): miaA, tRNA dimethylallyltransferase (A4IMI5; by sequence model)
- Geobacter metallireducens (strain ATCC 53774 / DSM 7210 / GS-15): miaA, tRNA dimethylallyltransferase (Q39TZ3; by sequence model)
- Geobacter sulfurreducens (strain ATCC 51573 / DSM 12127 / PCA): miaA, tRNA dimethylallyltransferase (Q74BP1; by sequence model)
- Geotalea daltonii (strain DSM 22248 / JCM 15807 / FRC-32) (Geobacter daltonii): miaA2, tRNA dimethylallyltransferase 2 (B9M3M9; by sequence model); miaA1, tRNA dimethylallyltransferase 1 (B9M876; by sequence model)
- Geotalea uraniireducens (strain Rf4) (Geobacter uraniireducens): miaA1, tRNA dimethylallyltransferase 1 (A5GE43; by sequence model); miaA2, tRNA dimethylallyltransferase 2 (A5GEV6; by sequence model)
- Gillisella ampelina (strain ATCC BAA-846 / DSM 112012 / S4) (Agrobacterium vitis): miaA, tRNA dimethylallyltransferase (B9JXP7; by sequence model)
- Glaesserella parasuis serovar 5 (strain SH0165) (Haemophilus parasuis): miaA, tRNA dimethylallyltransferase (B8F662; by sequence model)
- Gloeobacter violaceus (strain ATCC 29082 / PCC 7421): miaA, tRNA dimethylallyltransferase (Q7MBC1; by sequence model)
- Gloeothece citriformis (strain PCC 7424) (Cyanothece sp. (strain PCC 7424)): miaA, tRNA dimethylallyltransferase (B7KDM5; by sequence model)
- Gluconacetobacter diazotrophicus (strain ATCC 49037 / DSM 5601 / CCUG 37298 / CIP 103539 / LMG 7603 / PAl5): miaA, tRNA dimethylallyltransferase (A9GZI5; by sequence model)
- Gluconobacter oxydans (strain 621H) (Gluconobacter suboxydans): miaA, tRNA dimethylallyltransferase (Q5FRZ1; by sequence model)
- Granulibacter bethesdensis (strain ATCC BAA-1260 / CGDNIH1): miaA, tRNA dimethylallyltransferase (Q0BS22; by sequence model)
- Haemophilus ducreyi (strain 35000HP / ATCC 700724): miaA, tRNA dimethylallyltransferase (Q7U338; by sequence model)
- Haemophilus influenzae (strain 86-028NP): miaA, tRNA dimethylallyltransferase (Q4QPH6; by sequence model)
- Haemophilus influenzae (strain ATCC 51907 / DSM 11121 / KW20 / Rd): miaA, tRNA dimethylallyltransferase (P44495; by sequence model)
- Haemophilus influenzae (strain PittEE): miaA, tRNA dimethylallyltransferase (A5UB70; by sequence model)
- Hahella chejuensis (strain KCTC 2396): miaA2, tRNA dimethylallyltransferase 2 (Q2SBC1; by sequence model); miaA1, tRNA dimethylallyltransferase 1 (Q2SJX0; by sequence model)
- Halalkalibacterium halodurans (strain ATCC BAA-125 / DSM 18197 / FERM 7344 / JCM 9153 / C-125) (Bacillus halodurans): miaA, tRNA dimethylallyltransferase (Q9KAC3)
- Halorhodospira halophila (strain DSM 244 / SL1) (Ectothiorhodospira halophila (strain DSM 244 / SL1)): miaA, tRNA dimethylallyltransferase (A1WUT7; by sequence model)
- Halothermothrix orenii (strain H 168 / OCM 544 / DSM 9562): miaA, tRNA dimethylallyltransferase (B8CX96; by sequence model)
- Helicobacter acinonychis (strain Sheeba): miaA, tRNA dimethylallyltransferase (Q17ZN6)
- Helicobacter hepaticus (strain ATCC 51449 / 3B1): miaA, tRNA dimethylallyltransferase (Q7U323; by sequence model)
- Helicobacter pylori (strain ATCC 700392 / 26695) (Campylobacter pylori): miaA, tRNA dimethylallyltransferase (O25961; by sequence model)
- Helicobacter pylori (strain DSM 105292 / G27): miaA, tRNA dimethylallyltransferase (B5Z937)
- Helicobacter pylori (strain HPAG1): miaA, tRNA dimethylallyltransferase (Q1CRL4)
- Helicobacter pylori (strain J99 / ATCC 700824) (Campylobacter pylori J99): miaA, tRNA dimethylallyltransferase (Q9ZJJ7; by sequence model)
- Helicobacter pylori (strain P12): miaA, tRNA dimethylallyltransferase (B6JNQ7)
- Helicobacter pylori (strain Shi470): miaA, tRNA dimethylallyltransferase (B2UVF6)
- Heliobacterium modesticaldum (strain ATCC 51547 / Ice1): miaA, tRNA dimethylallyltransferase (B0TB07; by sequence model)
- Herminiimonas arsenicoxydans: miaA, tRNA dimethylallyltransferase (A4G288; by sequence model)
- Herpetosiphon aurantiacus (strain ATCC 23779 / DSM 785 / 114-95): miaA, tRNA dimethylallyltransferase (A9AY15; by sequence model)
- Histophilus somni (strain 129Pt) (Haemophilus somnus): miaA, tRNA dimethylallyltransferase (Q0I462; by sequence model)
- Histophilus somni (strain 2336) (Haemophilus somnus): miaA, tRNA dimethylallyltransferase (B0UUU6; by sequence model)
- Hydrogenobaculum sp. (strain Y04AAS1): miaA, tRNA dimethylallyltransferase (B4U6P0; by sequence model)
- Hydrogenovibrio crunogenus (strain DSM 25203 / XCL-2) (Thiomicrospira crunogena): miaA, tRNA dimethylallyltransferase (Q31GP3; by sequence model)
- Hyphomonas neptunium (strain ATCC 15444): miaA, tRNA dimethylallyltransferase (Q0C511; by sequence model)
- Idiomarina loihiensis (strain ATCC BAA-735 / DSM 15497 / L2-TR): miaA, tRNA dimethylallyltransferase (Q5QWA0; by sequence model)
- Jannaschia sp. (strain CCS1): miaA, tRNA dimethylallyltransferase (Q28PI4; by sequence model)
- Janthinobacterium sp. (strain Marseille) (Minibacterium massiliensis): miaA, tRNA dimethylallyltransferase (A6SV54; by sequence model)
- Kineococcus radiotolerans (strain ATCC BAA-149 / DSM 14245 / SRS30216): miaA, tRNA dimethylallyltransferase (A6W849; by sequence model)
- Klebsiella pneumoniae subsp. pneumoniae (strain ATCC 700721 / MGH 78578): miaA, tRNA dimethylallyltransferase (A6TH86; by sequence model)
- Klebsiella variicola (strain 342) (Klebsiella pneumoniae): miaA, tRNA dimethylallyltransferase (B5Y333; by sequence model)
- Kocuria rhizophila (strain ATCC 9341 / DSM 348 / NBRC 103217 / DC2201): miaA, tRNA dimethylallyltransferase (B2GKG9; by sequence model)
- Koribacter versatilis (strain Ellin345): miaA, tRNA dimethylallyltransferase (Q1IHU1; by sequence model)
- Kosmotoga olearia (strain ATCC BAA-1733 / DSM 21960 / TBF 19.5.1): miaA, tRNA dimethylallyltransferase (C5CD61; by sequence model)
- Lachnoclostridium phytofermentans (strain ATCC 700394 / DSM 18823 / ISDg) (Clostridium phytofermentans): miaA, tRNA dimethylallyltransferase (A9KL08; by sequence model)
- Lacticaseibacillus casei (strain BL23) (Lactobacillus casei): miaA, tRNA dimethylallyltransferase (B3WF00; by sequence model)
- Lacticaseibacillus paracasei (strain ATCC 334 / BCRC 17002 / CCUG 31169 / CIP 107868 / KCTC 3260 / NRRL B-441) (Lactobacillus paracasei): miaA, tRNA dimethylallyltransferase (Q038E3; by sequence model)
- Lactiplantibacillus plantarum (strain ATCC BAA-793 / NCIMB 8826 / WCFS1) (Lactobacillus plantarum): miaA, tRNA dimethylallyltransferase (Q88WP5; by sequence model)
- Lactobacillus acidophilus (strain ATCC 700396 / NCK56 / N2 / NCFM): miaA, tRNA dimethylallyltransferase (Q5FJ02; by sequence model)
- Lactobacillus delbrueckii subsp. bulgaricus (strain ATCC 11842 / DSM 20081 / BCRC 10696 / JCM 1002 / NBRC 13953 / NCIMB 11778 / NCTC 12712 / WDCM 00102 / Lb 14): miaA, tRNA dimethylallyltransferase (Q1G9D6; by sequence model)
- Lactobacillus delbrueckii subsp. bulgaricus (strain ATCC BAA-365 / Lb-18): miaA, tRNA dimethylallyltransferase (Q049I6; by sequence model)
- Lactobacillus gasseri (strain ATCC 33323 / DSM 20243 / BCRC 14619 / CIP 102991 / JCM 1131 / KCTC 3163 / NCIMB 11718 / NCTC 13722 / AM63): miaA, tRNA dimethylallyltransferase (Q041Y0; by sequence model)
- Lactobacillus helveticus (strain DPC 4571): miaA, tRNA dimethylallyltransferase (A8YWA5; by sequence model)
- Lactobacillus johnsonii (strain CNCM I-12250 / La1 / NCC 533): miaA, tRNA dimethylallyltransferase (Q74IF3; by sequence model)
- Lactococcus lactis subsp. cremoris (strain MG1363): miaA, tRNA dimethylallyltransferase (A2RIU4; by sequence model)
- Lactococcus lactis subsp. cremoris (strain SK11): miaA, tRNA dimethylallyltransferase (Q031A8; by sequence model)
- Lactococcus lactis subsp. lactis (strain IL1403) (Streptococcus lactis): miaA, tRNA dimethylallyltransferase (Q9CHU2; by sequence model)
- Latilactobacillus sakei subsp. sakei (strain 23K) (Lactobacillus sakei subsp. sakei): miaA, tRNA dimethylallyltransferase (Q38W03; by sequence model)
- Lawsonia intracellularis (strain PHE/MN1-00): miaA, tRNA dimethylallyltransferase (Q1MRN9; by sequence model)
- Legionella pneumophila (strain Corby): miaA, tRNA dimethylallyltransferase (A5IAM8; by sequence model)
- Legionella pneumophila (strain Lens): miaA, tRNA dimethylallyltransferase (Q5WTA1; by sequence model)
- Legionella pneumophila (strain Paris): miaA, tRNA dimethylallyltransferase (Q5X1J2; by sequence model)
- Legionella pneumophila subsp. pneumophila (strain Philadelphia 1 / ATCC 33152 / DSM 7513): miaA, tRNA dimethylallyltransferase (Q5ZS23; by sequence model)
- Leifsonia xyli subsp. xyli (strain CTCB07): miaA, tRNA dimethylallyltransferase (Q6AE04; by sequence model)
- Leptospira biflexa serovar Patoc (strain Patoc 1 / ATCC 23582 / Paris): miaA, tRNA dimethylallyltransferase (B0SJ27; by sequence model)
- Leptospira biflexa serovar Patoc (strain Patoc 1 / Ames): miaA, tRNA dimethylallyltransferase (B0SBH8; by sequence model)
- Leptospira borgpetersenii serovar Hardjo-bovis (strain JB197): miaA, tRNA dimethylallyltransferase (Q04S66; by sequence model)
- Leptospira borgpetersenii serovar Hardjo-bovis (strain L550): miaA, tRNA dimethylallyltransferase (Q04ZZ3; by sequence model)
- Leptospira interrogans serogroup Icterohaemorrhagiae serovar Lai (strain 56601): miaA, tRNA dimethylallyltransferase (Q8CXT5; by sequence model)
- Leptospira interrogans serogroup Icterohaemorrhagiae serovar copenhageni (strain Fiocruz L1-130): miaA, tRNA dimethylallyltransferase (Q72Q66; by sequence model)
- Leptothrix cholodnii (strain ATCC 51168 / LMG 8142 / SP-6) (Leptothrix discophora (strain SP-6)): miaA, tRNA dimethylallyltransferase (B1Y5G6; by sequence model)
- Leuconostoc citreum (strain KM20): miaA, tRNA dimethylallyltransferase (B1MXL9; by sequence model)
- Leuconostoc mesenteroides subsp. mesenteroides (strain ATCC 8293 / DSM 20343 / BCRC 11652 / CCM 1803 / JCM 6124 / NCDO 523 / NBRC 100496 / NCIMB 8023 / NCTC 12954 / NRRL B-1118 / 37Y): miaA, tRNA dimethylallyltransferase (Q03VI2; by sequence model)
- Levilactobacillus brevis (strain ATCC 367 / BCRC 12310 / CIP 105137 / JCM 1170 / LMG 11437 / NCIMB 947 / NCTC 947) (Lactobacillus brevis): miaA, tRNA dimethylallyltransferase (Q03RP7; by sequence model)
- Ligilactobacillus salivarius (strain UCC118) (Lactobacillus salivarius): miaA, tRNA dimethylallyltransferase (Q1WUH1; by sequence model)
- Limosilactobacillus fermentum (strain NBRC 3956 / LMG 18251) (Lactobacillus fermentum): miaA, tRNA dimethylallyltransferase (B2GD80; by sequence model)
- Limosilactobacillus reuteri (strain DSM 20016) (Lactobacillus reuteri): miaA, tRNA dimethylallyltransferase (A5VKT6; by sequence model)
- Limosilactobacillus reuteri subsp. reuteri (strain JCM 1112) (Lactobacillus reuteri): miaA, tRNA dimethylallyltransferase (B2G870; by sequence model)
- Listeria innocua serovar 6a (strain ATCC BAA-680 / CLIP 11262): miaA, tRNA dimethylallyltransferase (Q92C59; by sequence model)
- Listeria monocytogenes serotype 4a (strain HCC23): miaA, tRNA dimethylallyltransferase (B8DG34; by sequence model)
- Listeria monocytogenes serotype 4b (strain CLIP80459): miaA, tRNA dimethylallyltransferase (C1L2K1; by sequence model)
- Listeria monocytogenes serotype 4b (strain F2365): miaA, tRNA dimethylallyltransferase (Q720C8; by sequence model)
- Listeria monocytogenes serovar 1/2a (strain ATCC BAA-679 / EGD-e): miaA, tRNA dimethylallyltransferase (Q8Y7I3; by sequence model)
- Listeria welshimeri serovar 6b (strain ATCC 35897 / DSM 20650 / CCUG 15529 / CIP 8149 / NCTC 11857 / SLCC 5334 / V8): miaA, tRNA dimethylallyltransferase (A0AI95; by sequence model)
- Lysinibacillus sphaericus (strain C3-41): miaA, tRNA dimethylallyltransferase (B1HRH3; by sequence model)
- Macrococcoides caseolyticum (strain JCSC5402) (Macrococcus caseolyticus): miaA, tRNA dimethylallyltransferase (B9EBJ1; by sequence model)
- Magnetococcus marinus (strain ATCC BAA-1437 / JCM 17883 / MC-1): miaA, tRNA dimethylallyltransferase (A0L4B0; by sequence model)
- Malacoplasma penetrans (strain HF-2) (Mycoplasma penetrans): miaA, tRNA dimethylallyltransferase (Q8CXQ5; by sequence model)
- Mannheimia succiniciproducens (strain KCTC 0769BP / MBEL55E): miaA, tRNA dimethylallyltransferase (Q65SD6; by sequence model)
- Maricaulis maris (strain MCS10) (Caulobacter maris): miaA, tRNA dimethylallyltransferase (Q0AN24; by sequence model)
- Maridesulfovibrio salexigens (strain ATCC 14822 / DSM 2638 / NCIMB 8403 / VKM B-1763) (Desulfovibrio salexigens): miaA, tRNA dimethylallyltransferase (C6BXG0; by sequence model)
- Marinobacter nauticus (strain ATCC 700491 / DSM 11845 / VT8) (Marinobacter aquaeolei): miaA, tRNA dimethylallyltransferase (A1U4C6; by sequence model)
- Marinomonas sp. (strain MWYL1): miaA, tRNA dimethylallyltransferase (A6VYL7; by sequence model)
- Mesorhizobium japonicum (strain LMG 29417 / CECT 9101 / MAFF 303099) (Mesorhizobium loti (strain MAFF 303099)): miaA, tRNA dimethylallyltransferase (Q98KJ4; by sequence model)
- Methylacidiphilum infernorum (isolate V4) (Methylokorus infernorum (strain V4)): miaA, tRNA dimethylallyltransferase (B3DXP7; by sequence model)
- Methylibium petroleiphilum (strain ATCC BAA-1232 / LMG 22953 / PM1): miaA, tRNA dimethylallyltransferase (A2SHF3; by sequence model)
- Methylobacillus flagellatus (strain ATCC 51484 / DSM 6875 / VKM B-1610 / KT): miaA, tRNA dimethylallyltransferase (Q1H1I4; by sequence model)
- Methylobacterium nodulans (strain LMG 21967 / CNCM I-2342 / ORS 2060): miaA, tRNA dimethylallyltransferase (B8IEX6; by sequence model)
- Methylobacterium radiotolerans (strain ATCC 27329 / DSM 1819 / JCM 2831 / NBRC 15690 / NCIMB 10815 / 0-1): miaA, tRNA dimethylallyltransferase (B1M537; by sequence model)
- Methylobacterium sp. (strain 4-46): miaA, tRNA dimethylallyltransferase (B0UPN1; by sequence model)
- Methylocella silvestris (strain DSM 15510 / CIP 108128 / LMG 27833 / NCIMB 13906 / BL2): miaA, tRNA dimethylallyltransferase (B8EQB8; by sequence model)
- Methylococcus capsulatus (strain ATCC 33009 / NCIMB 11132 / Bath): miaA, tRNA dimethylallyltransferase (Q607R4; by sequence model)
- Methylorubrum extorquens (strain CM4 / NCIMB 13688) (Methylobacterium extorquens): miaA, tRNA dimethylallyltransferase (B7KQF6; by sequence model)
- Methylorubrum extorquens (strain PA1) (Methylobacterium extorquens): miaA, tRNA dimethylallyltransferase (A9W640; by sequence model)
- Methylorubrum populi (strain ATCC BAA-705 / NCIMB 13946 / BJ001) (Methylobacterium populi): miaA, tRNA dimethylallyltransferase (B1ZDL3; by sequence model)
- Microcystis aeruginosa (strain NIES-843 / IAM M-2473): miaA, tRNA dimethylallyltransferase (B0JN42; by sequence model)
- Moorella thermoacetica (strain ATCC 39073 / JCM 9320): miaA, tRNA dimethylallyltransferase (Q2RJG0; by sequence model)
- Mycobacterium avium (strain 104): miaA, tRNA dimethylallyltransferase (A0QIQ9; by sequence model)
- Mycobacterium bovis (strain ATCC BAA-935 / AF2122/97): miaA, tRNA dimethylallyltransferase (P65353; by sequence model)
- Mycobacterium bovis (strain BCG / Pasteur 1173P2): miaA, tRNA dimethylallyltransferase (A1KM65; by sequence model)
- Mycobacterium bovis (strain BCG / Tokyo 172 / ATCC 35737 / TMC 1019): miaA, tRNA dimethylallyltransferase (C1AFI6; by sequence model)
- Mycobacterium leprae (strain Br4923): miaA, tRNA dimethylallyltransferase (B8ZQU0; by sequence model)
- Mycobacterium leprae (strain TN): miaA, tRNA dimethylallyltransferase (P46811; by sequence model)
- Mycobacterium marinum (strain ATCC BAA-535 / M): miaA1, tRNA dimethylallyltransferase 1 (B2HGM7; by sequence model); miaA2, tRNA dimethylallyltransferase 2 (B2HL15; by sequence model)
- Mycobacterium sp. (strain JLS): miaA, tRNA dimethylallyltransferase (A3PYF8; by sequence model)
- Mycobacterium sp. (strain KMS): miaA, tRNA dimethylallyltransferase (A1UEZ8; by sequence model)
- Mycobacterium sp. (strain MCS): miaA, tRNA dimethylallyltransferase (Q1BA14; by sequence model)
- Mycobacterium tuberculosis (strain ATCC 25177 / H37Ra): miaA, tRNA dimethylallyltransferase (A5U679; by sequence model)
- Mycobacterium tuberculosis (strain ATCC 25618 / H37Rv): miaA, tRNA dimethylallyltransferase (P9WJW1; by sequence model)
- Mycobacterium tuberculosis (strain CDC 1551 / Oshkosh): miaA, tRNA dimethylallyltransferase (P9WJW0; by sequence model)
- Mycobacterium ulcerans (strain Agy99): miaA1, tRNA dimethylallyltransferase 1 (A0PT81; by sequence model); miaA2, tRNA dimethylallyltransferase 2 (A0PTG1; by sequence model)
- Mycobacteroides abscessus (strain ATCC 19977 / DSM 44196 / CCUG 20993 / CIP 104536 / JCM 13569 / NCTC 13031 / TMC 1543 / L948) (Mycobacterium abscessus): miaA, tRNA dimethylallyltransferase (B1MD01; by sequence model)
- Mycolicibacterium gilvum (strain PYR-GCK) (Mycobacterium gilvum (strain PYR-GCK)): miaA, tRNA dimethylallyltransferase (A4TCN4; by sequence model)
- Mycolicibacterium paratuberculosis (strain ATCC BAA-968 / K-10) (Mycobacterium paratuberculosis): miaA, tRNA dimethylallyltransferase (Q73W20; by sequence model)
- Mycolicibacterium smegmatis (strain ATCC 700084 / mc(2)155) (Mycobacterium smegmatis): miaA, tRNA dimethylallyltransferase (A0QVX9; by sequence model)
- Mycolicibacterium vanbaalenii (strain DSM 7251 / JCM 13017 / BCRC 16820 / KCTC 9966 / NRRL B-24157 / PYR-1) (Mycobacterium vanbaalenii): miaA, tRNA dimethylallyltransferase (A1T7U7; by sequence model)
- Mycoplasmoides gallisepticum (strain R(low / passage 15 / clone 2)) (Mycoplasma gallisepticum): miaA, tRNA dimethylallyltransferase (Q7NBU2; by sequence model)
- Myxococcus xanthus (strain DK1622): miaA, tRNA dimethylallyltransferase (Q1D607; by sequence model)
- Natranaerobius thermophilus (strain ATCC BAA-1301 / DSM 18059 / JW/NM-WN-LF): miaA, tRNA dimethylallyltransferase (B2A3X9; by sequence model)
- Nautilia profundicola (strain ATCC BAA-1463 / DSM 18972 / AmH): miaA, tRNA dimethylallyltransferase (B9L615; by sequence model)
- Neisseria gonorrhoeae (strain ATCC 700825 / FA 1090): miaA, tRNA dimethylallyltransferase (Q5F852; by sequence model)
- Neisseria gonorrhoeae (strain NCCP11945): miaA, tRNA dimethylallyltransferase (B4RL47; by sequence model)
- Neisseria meningitidis serogroup A / serotype 4A (strain DSM 15465 / Z2491): miaA, tRNA dimethylallyltransferase (Q9JUU5; by sequence model)
- Neisseria meningitidis serogroup B (strain ATCC BAA-335 / MC58): miaA, tRNA dimethylallyltransferase (Q9JZR0; by sequence model)
- Neisseria meningitidis serogroup C (strain 053442): miaA, tRNA dimethylallyltransferase (A9M4D3; by sequence model)
- Neisseria meningitidis serogroup C / serotype 2a (strain ATCC 700532 / DSM 15464 / FAM18): miaA, tRNA dimethylallyltransferase (A1KTK4; by sequence model)
- Nitratidesulfovibrio vulgaris (strain ATCC 29579 / DSM 644 / CCUG 34227 / NCIMB 8303 / VKM B-1760 / Hildenborough) (Desulfovibrio vulgaris): miaA, tRNA dimethylallyltransferase (Q72BV1; by sequence model)
- Nitratidesulfovibrio vulgaris (strain DP4) (Desulfovibrio vulgaris): miaA, tRNA dimethylallyltransferase (A1VDU9; by sequence model)
- Nitratidesulfovibrio vulgaris (strain DSM 19637 / Miyazaki F) (Desulfovibrio vulgaris): miaA, tRNA dimethylallyltransferase (B8DNS7; by sequence model)
- Nitratiruptor sp. (strain SB155-2): miaA, tRNA dimethylallyltransferase (A6Q1Q8; by sequence model)
- Nitrobacter hamburgensis (strain DSM 10229 / NCIMB 13809 / X14): miaA, tRNA dimethylallyltransferase (Q1QJU5; by sequence model)
- Nitrobacter winogradskyi (strain ATCC 25391 / DSM 10237 / CIP 104748 / NCIMB 11846 / Nb-255): miaA, tRNA dimethylallyltransferase (Q3SQ43; by sequence model)
- Nitrosococcus oceani (strain ATCC 19707 / BCRC 17464 / JCM 30415 / NCIMB 11848 / C-107): miaA, tRNA dimethylallyltransferase (Q3J802; by sequence model)
- Nitrosomonas europaea (strain ATCC 19718 / CIP 103999 / KCTC 2705 / NBRC 14298): miaA, tRNA dimethylallyltransferase (Q820J6; by sequence model)
- Nitrosomonas eutropha (strain DSM 101675 / C91 / Nm57): miaA, tRNA dimethylallyltransferase (Q0AJ07; by sequence model)
- Nitrosospira multiformis (strain ATCC 25196 / NCIMB 11849 / C 71): miaA, tRNA dimethylallyltransferase (Q2YCX0; by sequence model)
- Nocardia farcinica (strain IFM 10152): miaA, tRNA dimethylallyltransferase (Q5YT12; by sequence model)
- Nocardioides sp. (strain ATCC BAA-499 / JS614): miaA, tRNA dimethylallyltransferase (A1SNF6; by sequence model)
- Nostoc punctiforme (strain ATCC 29133 / PCC 73102): miaA, tRNA dimethylallyltransferase (B2IY45; by sequence model)
- Nostoc sp. (strain PCC 7120 / SAG 25.82 / UTEX 2576): miaA, tRNA dimethylallyltransferase (Q8YLN2; by sequence model)
- Novosphingobium aromaticivorans (strain ATCC 700278 / DSM 12444 / CCUG 56034 / CIP 105152 / NBRC 16084 / F199): miaA, tRNA dimethylallyltransferase (Q2G626; by sequence model)
- Oceanobacillus iheyensis (strain DSM 14371 / CIP 107618 / JCM 11309 / KCTC 3954 / HTE831): miaA, tRNA dimethylallyltransferase (Q8CXG5; by sequence model)
- Oenococcus oeni (strain ATCC BAA-331 / PSU-1): miaA, tRNA dimethylallyltransferase (Q04FB0; by sequence model)
- Oleidesulfovibrio alaskensis (strain ATCC BAA-1058 / DSM 17464 / G20) (Desulfovibrio alaskensis): miaA, tRNA dimethylallyltransferase (Q310R5; by sequence model)
- Onion yellows phytoplasma (strain OY-M): miaA, tRNA dimethylallyltransferase (Q6YQU8; by sequence model)
- Opitutus terrae (strain DSM 11246 / JCM 15787 / PB90-1): miaA, tRNA dimethylallyltransferase (B1ZT51; by sequence model)
- Orientia tsutsugamushi (strain Boryong) (Rickettsia tsutsugamushi): miaA, tRNA dimethylallyltransferase (A5CDI3; by sequence model)
- Orientia tsutsugamushi (strain Ikeda) (Rickettsia tsutsugamushi): miaA, tRNA dimethylallyltransferase (B3CUN6; by sequence model)
- Paenarthrobacter aurescens (strain TC1): miaA, tRNA dimethylallyltransferase (A1R551; by sequence model)
- Parabacteroides distasonis (strain ATCC 8503 / DSM 20701 / CIP 104284 / JCM 5825 / NCTC 11152): miaA1, tRNA dimethylallyltransferase 1 (A6L8Q7; by sequence model); miaA2, tRNA dimethylallyltransferase 2 (A6LDS8; by sequence model)
- Paraburkholderia phymatum (strain DSM 17167 / CIP 108236 / LMG 21445 / STM815) (Burkholderia phymatum): miaA, tRNA dimethylallyltransferase (B2JGD1; by sequence model)
- Paraburkholderia phytofirmans (strain DSM 17436 / LMG 22146 / PsJN) (Burkholderia phytofirmans): miaA, tRNA dimethylallyltransferase (B2T068; by sequence model)
- Paraburkholderia xenovorans (strain LB400): miaA, tRNA dimethylallyltransferase (Q145C5; by sequence model)
- Paracidovorax citrulli (strain AAC00-1) (Acidovorax citrulli): miaA, tRNA dimethylallyltransferase (A1TLP7; by sequence model)
- Paracoccus denitrificans (strain Pd 1222): miaA, tRNA dimethylallyltransferase (A1B964; by sequence model)
- Parafrankia sp. (strain EAN1pec): miaA, tRNA dimethylallyltransferase (A8L6K0; by sequence model)
- Paramagnetospirillum magneticum (strain ATCC 700264 / AMB-1) (Magnetospirillum magneticum): miaA, tRNA dimethylallyltransferase (Q2W1G5; by sequence model)
- Parasynechococcus marenigrum (strain WH8102): miaA, tRNA dimethylallyltransferase (Q7TTX9; by sequence model)
- Parvibaculum lavamentivorans (strain DS-1 / DSM 13023 / NCIMB 13966): miaA, tRNA dimethylallyltransferase (A7HVY9; by sequence model)
- Pasteurella multocida (strain Pm70): miaA, tRNA dimethylallyltransferase (Q9CMC7; by sequence model)
- Pectobacterium atrosepticum (strain SCRI 1043 / ATCC BAA-672) (Erwinia carotovora subsp. atroseptica): miaA, tRNA dimethylallyltransferase (Q6D066; by sequence model)
- Pectobacterium carotovorum subsp. carotovorum (strain PC1): miaA, tRNA dimethylallyltransferase (C6DFJ8; by sequence model)
- Pediococcus pentosaceus (strain ATCC 25745 / CCUG 21536 / LMG 10740 / 183-1w): miaA, tRNA dimethylallyltransferase (Q03G75; by sequence model)
- Pelagibacter ubique (strain HTCC1062): miaA, tRNA dimethylallyltransferase (Q4FPN1; by sequence model)
- Pelobacter propionicus (strain DSM 2379 / NBRC 103807 / OttBd1): miaA1, tRNA dimethylallyltransferase 1 (A1AT90; by sequence model); miaA2, tRNA dimethylallyltransferase 2 (A1AU18; by sequence model)
- Pelodictyon phaeoclathratiforme (strain DSM 5477 / BU-1): miaA, tRNA dimethylallyltransferase (B4SGR0; by sequence model)
- Pelotomaculum thermopropionicum (strain DSM 13744 / JCM 10971 / SI): miaA, tRNA dimethylallyltransferase (A5D2K7; by sequence model)
- Petrotoga mobilis (strain DSM 10674 / SJ95): miaA, tRNA dimethylallyltransferase (A9BHW9; by sequence model)
- Phenylobacterium zucineum (strain HLK1): miaA, tRNA dimethylallyltransferase (B4RGS2; by sequence model)
- Phocaeicola vulgatus (strain ATCC 8482 / DSM 1447 / JCM 5826 / CCUG 4940 / NBRC 14291 / NCTC 11154) (Bacteroides vulgatus): miaA1, tRNA dimethylallyltransferase 1 (A6KWL7; by sequence model); miaA2, tRNA dimethylallyltransferase 2 (A6L683; by sequence model)
- Photobacterium profundum (strain SS9): miaA, tRNA dimethylallyltransferase (Q6LM29; by sequence model)
- Photorhabdus laumondii subsp. laumondii (strain DSM 15139 / CIP 105565 / TT01) (Photorhabdus luminescens subsp. laumondii): miaA, tRNA dimethylallyltransferase (Q7MAX8; by sequence model)
- Phytoplasma australiense: miaA, tRNA dimethylallyltransferase (B1VAJ9; by sequence model)
- Phytoplasma mali (strain AT): miaA, tRNA dimethylallyltransferase (B3R0E8; by sequence model)
- Picosynechococcus sp. (strain ATCC 27264 / PCC 7002 / PR-6) (Agmenellum quadruplicatum): miaA, tRNA dimethylallyltransferase (B1XKE8; by sequence model)
- Polaromonas naphthalenivorans (strain CJ2): miaA, tRNA dimethylallyltransferase (A1VLE3; by sequence model)
- Polaromonas sp. (strain JS666 / ATCC BAA-500): miaA, tRNA dimethylallyltransferase (Q128B6; by sequence model)
- Polynucleobacter asymbioticus (strain DSM 18221 / CIP 109841 / QLW-P1DMWA-1) (Polynucleobacter necessarius subsp. asymbioticus): miaA, tRNA dimethylallyltransferase (A4SZQ9; by sequence model)
- Polynucleobacter necessarius subsp. necessarius (strain STIR1): miaA, tRNA dimethylallyltransferase (B1XRT3; by sequence model)
- Porphyromonas gingivalis (strain ATCC 33277 / DSM 20709 / CIP 103683 / JCM 12257 / NCTC 11834 / 2561): miaA1, tRNA dimethylallyltransferase 1 (B2RKS4; by sequence model); miaA2, tRNA dimethylallyltransferase 2 (B2RLA0; by sequence model)
- Porphyromonas gingivalis (strain ATCC BAA-308 / W83): miaA2, tRNA dimethylallyltransferase 2 (Q7MAW6; by sequence model); miaA1, tRNA dimethylallyltransferase 1 (Q7MAW8; by sequence model)
- Prochlorococcus marinus (strain AS9601): miaA, tRNA dimethylallyltransferase (A2BTL7; by sequence model)
- Prochlorococcus marinus (strain MIT 9211): miaA, tRNA dimethylallyltransferase (A9BD80; by sequence model)
